Organism: Homo sapiens
Type: enzyme
EC: 3.2.1.17
Location: Secreted (Probable)
General function: Involved in lysozyme activity
Specific function: Hydrolysis of (1->4)-beta-linkages between N- acetylmuramic acid and N-acetyl-D-glucosamine residues in a peptidoglycan and between N-acetyl-D-glucosamine residues in chitodextrins
Domains: Lys (PF00062)

Associated metabolites
Water; Dextrin; N-Acetyl-D-glucosamine

Gene Ontology
Function: lysozyme activity; hydrolase activity, hydrolyzing o-glycosyl compounds; hydrolase activity, acting on glycosyl bonds; hydrolase activity; catalytic activity
Process: cell wall macromolecule catabolic process; catabolic process; metabolic process

References
PMID 15489334, PMID 15164054, PMID 12975309

Protein: Lysozyme-like protein 1 (gene LYZL1, UniProt Q6UWQ5, HMDBP10139, locus 10p12.1)